Organism: Chloroflexia
Source: RegPrecise 3
Regulator type: Transcription factor
Regulation mode: repressor
Genomes: Chloroflexus aggregans DSM 9485 (3 genes); Roseiflexus sp. RS-1 (2 genes); Roseiflexus castenholzii DSM 13941 (2 genes); Chloroflexus sp. Y-400-fl (2 genes)
Most common sites: ACTTTACGGTATAGTAAAAA, ATTTTACTGTATAGTAGTCT

Regulated gene orthologs, most conserved first:
- acrB (Probable multidrug efflux system from RND family, AcrB pore domain): 4 of 4 genomes (Cagg_0354, RoseRS_4303, Rcas_4170, Chy400_3664)
- hlyD (secretion protein HlyD family protein): 4 of 4 genomes (Cagg_0355, RoseRS_4302, Rcas_4169, Chy400_3663)
- Caur_3401 (Predicted transcriptional regulator of multidrug efflux transporter, TetR family): 1 of 4 genomes (Cagg_0356)

Regulog: Caur_3401 - Chloroflexia
Biological process: Multidrug resistance; Multidrug efflux
Regulator family: TetR
